Rax (MGI:MGI:109632)
GO-CAM causal activity model. Organism: Mus musculus.

Annotated activities:
- Rax acts causally upstream of or within camera-type eye development [mutant phenotype: PMID 15789424]
- Rax acts causally upstream of or within pattern specification process (occurs in autopod) [mutant phenotype: PMID 13970082]
- Rax acts causally upstream of or within limb development (results in development of autopod) [mutant phenotype: PMID 13970082]
- Rax acts causally upstream of or within camera-type eye development (results in development of eye) [mutant phenotype: PMID 13970081]
- Rax acts causally upstream of or within hypothalamus development (results in development of suprachiasmatic nucleus) [mutant phenotype: PMID 925203]
- Rax acts causally upstream of or within camera-type eye development (results in development of optic vesicle) [mutant phenotype: PMID 11105055]
- Rax acts causally upstream of or within brain development [mutant phenotype: PMID 15789424]